Regulatory module: Module M36: translation
Species: Bacillus subtilis subsp. subtilis str. 168
Database: Abasy Atlas
Enriched processes: translation (GO:0006412, q = 5.1e-03)
Method: natural decomposition of the regulatory network into locally independent modules

Genes:
- infC: translation initiation factor IF-3
- rplT: 50S ribosomal protein L20
- rpmI: 50S ribosomal protein L35
- ysdA: hypothetical protein
